# s100 calcium binding
Organism: Homo sapiens
Source: OmniPath, functional category of intercellular communication
Parent category: ligand

Members (3):
S100A12, S100A7, S100A8